DDT
Drosophila melanogaster, Comparative Toxicogenomics Database, MeSH D003634

DDT results in increased expression of mRNA:
- Cyp12d1-d, GstD2 (PMID 17098168)
- Cyp12d1-p (PMID 12144699)
- Cyp6a2 (PMID 20582327)
- Cyp6g1 (PMID 15663776)

DDT results in decreased expression of protein:
- Act88F, TER94 (PMID 15619295)

DDT results in increased expression of protein:
- ATPsynD, ics (PMID 15619295)

DDT binds to protein:
- Cyp6a2 (PMID 15030474)

Interactions in context:
- CYP12D1-P protein affects the susceptibility to DDT (PMID 12144699, 15118106)
- CYP6A2 protein affects the metabolism of DDT (PMID 15030474)
- CYP6A2 protein affects the susceptibility to DDT (PMID 15030474, 15118106, 23933061)
- CYP6A8 protein affects the susceptibility to DDT (PMID 12826097)
- CYP6G1 gene mutant form results in decreased susceptibility to DDT (PMID 12351787, 15245421)
- CYP6G1 protein affects the susceptibility to DDT (PMID 12144699, 12826097, 15753317)
- CYP6G1 protein results in decreased susceptibility to DDT (PMID 17456446, 17912692, 20583201)
- CYP6G1 protein results in increased metabolism of DDT (PMID 17912692)
- DBI protein affects the susceptibility to DDT (PMID 15118106)
- FOXO protein affects the reaction [INR protein affects the susceptibility to DDT] (PMID 21443682)
- FOXO protein affects the reaction [PI3K92E protein affects the susceptibility to DDT] (PMID 21443682)
- FOXO protein affects the reaction [RPR protein affects the susceptibility to DDT] (PMID 21443682)
- HR96 protein affects the susceptibility to DDT (PMID 16814731)
- INR protein affects the susceptibility to DDT (PMID 21443682)
- NACP60E gene mutant form affects the susceptibility to DDT (PMID 25687544)
- NACP60E protein affects the reaction [PARA protein mutant form results in decreased susceptibility to DDT] (PMID 25687544)
- PARA protein mutant form results in decreased susceptibility to DDT (PMID 25687544)
- PI3K92E protein affects the susceptibility to DDT (PMID 21443682)
- RPR protein affects the susceptibility to DDT (PMID 21443682)
- UHG1 protein affects the susceptibility to DDT (PMID 15118106)
